Complex: FLT1-KDR complex
Species: Homo sapiens
Database: CORUM
Description: VEGFR-1 heterodimerizes with VEGFR-2 in human endothelial cell lines. Activation of the preassembled complex mediates VEGFR phosphorylation, endothelial cell migration, sustained in vitro tube formation and vasorelaxation via the nitric oxide pathway.
Synonyms: VEGFR1-VEGFR2 complex
Functions: angiogenesis; cell surface receptor protein tyrosine kinase signaling pathway; vascular endothelial growth factor signaling pathway; vascular endothelial growth factor binding; vascular endothelial growth factor receptor signaling pathway
Cell line: HMEC-1 cells; HUVECs
Purification: anti bait coimmunoprecipitation; confocal microscopy
Reference: PMID 22828632

Subunits (2):
- FLT1 (fms related receptor tyrosine kinase 1): Vascular endothelial growth factor receptor 1
- KDR (kinase insert domain receptor): Vascular endothelial growth factor receptor 2
